Befunolol
KEGG drug group DG01138

[Class]
- Cardiovascular agent
- DG01466  Adrenergic receptor antagonist
- DG01464  beta-Adrenergic receptor antagonist
- DG01461  beta1-Adrenergic receptor antagonist
- DG01462  beta2-Adrenergic receptor antagonist
- DG01463  beta3-Adrenergic receptor antagonist

[Members]
- D07496  Befunolol (INN)
- D01512  Befunolol hydrochloride (JAN)

[Comment]
- ATC code: S01ED06
